glycine C-acetyltransferase
EC 2.3.1.29
Class: Transferases > Acyltransferases > Transferring groups other than aminoacyl groups
Systematic name: acetyl-CoA:glycine C-acetyltransferase
Also called: 2-amino-3-ketobutyrate CoA ligase; 2-amino-3-ketobutyrate coenzyme A ligase; 2-amino-3-ketobutyrate-CoA ligase; glycine acetyltransferase; aminoacetone synthase; aminoacetone synthetase; KBL; AKB ligase

Reaction:
* acetyl-CoA + glycine = CoA + L-2-amino-3-oxobutanoate

Reactions in KEGG:
* Acetyl-CoA + Glycine <=> CoA + L-2-Amino-3-oxobutanoic acid (R00371)

Substrates:
* acetyl-CoA; glycine

Products:
* CoA; L-2-amino-3-oxobutanoate

Pathways:
* Glycine, serine and threonine metabolism (map00260)
* Metabolic pathways (map01100)

Comment:
* This is a pyridoxal-phosphate-dependent enzyme that acts in concert with EC 1.1.1.103, L-threonine 3-dehydrogenase, in the degradation of threonine to form glycine [3]. This threonine degradation pathway is common to prokaryotic and eukaryotic cells and the two enzymes involved form a complex [4].

Orthologs:
* glycine C-acetyltransferase (kbl, GCAT, K00639): human GCAT; E. coli kbl

History:
* EC 2.3.1.29 created 1972

References:
* McGilvray D and Morris JG. Utilization of L-threonine by a species of Arthrobacter. A novel catabolic role for "aminoacetone synthase". Biochem J 112:657-71 (1969) PMID:5821726
* Mukherjee JJ and Dekker EE. Purification, properties, and N-terminal amino acid sequence of homogeneous Escherichia coli 2-amino-3-ketobutyrate CoA ligase, a pyridoxal phosphate-dependent enzyme. J Biol Chem 262:14441-7 (1987) PMID:3117785
* Edgar AJ and Polak JM. Molecular cloning of the human and murine 2-amino-3-ketobutyrate coenzyme A ligase cDNAs. Eur J Biochem 267:1805-12 (2000) PMID:10712613
* Schmidt A et al. Three-dimensional structure of 2-amino-3-ketobutyrate CoA ligase from Escherichia coli complexed with a PLP-substrate intermediate: inferred reaction mechanism. Biochemistry 40:5151-60 (2001) PMID:11318637
